Increase, Hepatic intracellular active glucocorticoids
Key event 2412, AOP-Wiki

Level of organisation: Cellular
Upstream events: Increase, 11β-Hydroxysteroid dehydrogenase type 1 activity
Downstream events: Increase, Glucocorticoid receptor activation

Part of:
- Increased 11β-Hydroxysteroid dehydrogenase type 1 activity leading to MASLD progression via insulin resistance-associated mitochondrial dysfunction (AOP 624, as key event)
- Increased 11β-Hydroxysteroid dehydrogenase type 1 activity leading to MASLD progression via insulin resistance-associated oxidative stress (AOP 625, as key event)
- Increased 11β-Hydroxysteroid dehydrogenase type 1 activity leading to MASLD progression via insulin resistance-associated endoplasmic reticulum stress (AOP 626, as key event)
- Increased 11β-Hydroxysteroid dehydrogenase type 1 activity leading to MASLD progression via lipogenesis-associated mitochondrial dysfunction (AOP 627, as key event)
- Increased 11β-Hydroxysteroid dehydrogenase type 1 activity leading to MASLD progression via lipogenesis-associated oxidative stress (AOP 628, as key event)
- Increased 11β-Hydroxysteroid dehydrogenase type 1 activity leading to MASLD progression via lipogenesis-associated endoplasmic reticulum stress (AOP 629, as key event)